Mink1 (misshapen-like kinase 1 (zebrafish))
Mus musculus, PhosphoSitePlus kinase-substrate dataset

Notation: residue and position, then seven residues on each side, with modifiable residues in lower case

Substrates (2):
- Nlrp3 (NLR family, pyrin domain containing 3): S725 VNCCLTSsFCRGLFS (in vivo)
- Smad2 (SMAD family member 2): T324 SNVNRNAtVEMTRRH in MH2 (in vitro, human kinase)
